Equation: (2E,6E)-farnesyl diphosphate = (-)-alpha-gurjunene + diphosphate
Participants:
- (2E,6E)-farnesyl diphosphate [2-trans,6-trans-farnesyl diphosphate(3−)]: CHEBI:175763; formula C15H25O7P2, charge -3; SMILES CC(C)=CCC/C(C)=C/CC/C(C)=C/COP(=O)([O-])OP(=O)([O-])[O-]
- (-)-alpha-gurjunene [(−)-α-gurjunene]: CHEBI:61699; formula C15H24, charge 0; SMILES CC1=C2[C@H](CC1)[C@H](C)CC[C@@H]1[C@H]2C1(C)C
- diphosphate [diphosphate(3−)]: CHEBI:33019; formula HO7P2, charge -3; SMILES O=P([O-])([O-])OP(=O)([O-])O
Reaction SMILES (left to right): CC(C)=CCC/C(C)=C/CC/C(C)=C/COP(=O)([O-])OP(=O)([O-])[O-]>>[H][C@]12CCC(C)=C1[C@]1([H])C(C)(C)[C@]1([H])CC[C@H]2C.O=P([O-])([O-])OP(=O)([O-])O
Status: approved, chemically balanced.

Enzymes curated in Swiss-Prot (1 proteins, 1 organisms):
- Marchantia polymorpha (Common liverwort) (Marchantia aquatica): MTPSL4 (A0A1L5YKS7; physiological direction right-to-left; experimental; PMID:27650333)

Literature: PMID:10190971, PMID:27650333

Enzyme classification: EC 4.2.3.72, alpha-gurjunene synthase
Cross-references: MetaCyc RXN-11910; KEGG R09606
Rhea entry RHEA:29507.
